# ZENTELLA_GA_GA1-3_DN

Organism: Arabidopsis thaliana
Source: PlantGSEA

Down-GA-Responsive Genes in ga1-3 Data Set with Significant P Values (Table S1 PubmedID:17933900)

Bioactive gibberellins (GAs) are phytohormones that regulate growth and development throughout the life cycle of plants. DELLA proteins are conserved growth repressors that modulate all aspects of GA responses. These GA-signaling repressors are nuclear localized and likely function as transcriptional regulators. Recent studies demonstrated that GA, upon binding to its receptor, derepresses its signaling pathway by binding directly to DELLA proteins and targeting them for rapid degraDation via the ubiquitin-proteasome pathway. Therefore, eluciDating the signaling events immediately downstream of DELLA is key to our understanding of how GA controls plant development. Two sets of microarray studies followed by quantitative RT-PCR analysis allowed us to identify 14 early GA-responsive genes that are also early DELLA-responsive in Arabidopsis thaliana seedlings. Chromatin immunoprecipitation provided evidence for in vivo association of DELLA with promoters of eight of these putative DELLA target genes. Expression of all 14 genes was downregulated by GA and upregulated by DELLA. Our study reveals that DELLA proteins play two important roles in GA signaling: (1) they help establish GA homeostasis by direct feedback regulation on the expression of GA biosynthetic and GA receptor genes, and (2) they promote the expression of downstream negative components that are putative transcription factors/regulators or ubiquitin E2/E3 enzymes. In addition, one of the putative DELLA targets, XERICO, promotes accumulation of abscisic acid (ABA) that antagonizes GA effects. Therefore, DELLA may restrict GA-promoted processes by modulating both GA and ABA pathways

Genes (50):
ACR3, AT1G12050, AT1G17830, AT1G29270, AT1G54120, AT1G68570, AT1G69160, AT1G80870, AT2G31730, AT2G34340, AT2G47890, AT3G02910, AT3G11280, AT3G19850, AT3G47160, AT3G52870, AT4G27300, AT4G39630, AT5G05180, AT5G18840, AT5G19340, AT5G47550, AT5G63000, BR6OX2, BRH1,
BT4, CSLC5, emb2742, FAH1, FP6, GA20OX2, GA3OX1, GID1A, GID1B, IAA13, IDD4, IQD22, NIC1, OPT6, PAP1, RING, SCL3, SIB2, TRM13, TRM28, UBC17, WAK1, WRI1, WRKY32, XERICO

Authors: Liming Lai and Xijin Ge
Collection: Literature
